Gluconeogenesis in Treponema denticola (strain ATCC 35405 / DSM 14222 / CIP 103919 / JCM 8153 / KCTC 15104)

Class: Carbohydrate biosynthesis

Member: Glucose-6-phosphate isomerase, gene pgi (TDE_2573), UniProt Q73K18, EC 5.3.1.9
  alpha-D-glucose 6-phosphate = beta-D-fructose 6-phosphate [RHEA:11816]
  Location: Cytoplasm
  Function: Catalyzes the reversible isomerization of glucose-6-phosphate to fructose-6-phosphate.
  Evidence for the pathway: by sequence model
Member: Triosephosphate isomerase, gene tpiA (TDE_1236), UniProt Q73NB9, EC 5.3.1.1
  D-glyceraldehyde 3-phosphate = dihydroxyacetone phosphate [RHEA:18585]
  Location: Cytoplasm
  Function: Involved in the gluconeogenesis. Catalyzes stereospecifically the conversion of dihydroxyacetone phosphate (DHAP) to D-glyceraldehyde-3-phosphate (G3P).
  Evidence for the pathway: by sequence model
